Relations of Homo sapiens RBP1 in HumanCyc, through Pathway Commons
The pairs below are inferred automatically from reactions and complexes. Any citations are for those, not for the pair itself.

RBP1 catalyses a step that follows the step catalysed by RBP4 [PMID 2444024, 7199377]; RETSAT [PMID 7199377].